# (Gal)3 (GalNAc)2 (Glc)1 (LFuc)1 (Cer)1
KEGG glycan G05111

Properties
  Mass: 1201.1 (Cer)
  Composition: (Gal)3 (GalNAc)2 (Glc)1 (LFuc)1 (Cer)1

Cross-references
  CCSD
  GlyTouCan: G76684IW
  JCGGDB: JCGG-STR000010
  LipidBank: GSG1039
